Organism: Methanocella arvoryzae (strain DSM 22066 / NBRC 105507 / MRE50)

Sub-pathway: D-glyceraldehyde 3-phosphate and acetaldehyde from 2-deoxy-alpha-D-ribose 1-phosphate
Step 2 of 2: Deoxyribose-phosphate aldolase, gene deoC (UNCMA_22140), UniProt Q0W6M2, EC 4.1.2.4
  2-deoxy-D-ribose 5-phosphate = D-glyceraldehyde 3-phosphate + acetaldehyde [RHEA:12821]
  Location: Cytoplasm
  Evidence for the pathway: by sequence model

Pathway: 2-deoxy-D-ribose 1-phosphate degradation (carbohydrate degradation) in Methanocella arvoryzae (strain DSM 22066 / NBRC 105507 / MRE50).
